Glutamate metabolism;Nitrogen metabolism in Chlamydomonas reinhardtii
Subsystem of iRC1080, a genome-scale metabolic model of Chlamydomonas reinhardtii. It holds 3 reactions and 3 genes.

- ATP + L-Glutamate + Ammonium => ADP + L-Glutamine + H+ + Phosphate in the mitochondria. Glutamate---ammonia ligase, mitochondria (EC 6.3.1.2), no gene assigned. Rhea 16172, 16171; KEGG R00253; MetaNetX MNXR100024.
- ATP + L-Glutamate + Ammonium => ADP + L-Glutamine + H+ + Phosphate in the chloroplast. Glutamate---ammonia ligase, chloroplast (EC 6.3.1.2), encoded by CRv4_Au5_s12_g3676_t1 or CRv4_Au5_s12_g3677_t1. Rhea 16172, 16171; KEGG R00253; MetaNetX MNXR100024.
- 2-Oxoglutarate + L-Glutamine + H+ + NADH => 2 L-Glutamate + NAD+ in the chloroplast. Glutamate synthase (NADH) (EC 1.4.1.14), encoded by CRv4_Au5_s13_g4905_t1. Rhea 13753, 13755; KEGG R00093; MetaNetX MNXR100289.

Genes: CRv4_Au5_s12_g3676_t1, CRv4_Au5_s12_g3677_t1, CRv4_Au5_s13_g4905_t1